Pathway: lipoprotein biosynthesis (diacylglyceryl transfer)
Organism: Leifsonia xyli subsp. xyli (strain CTCB07)

Class: Protein modification

Member: Phosphatidylglycerol--prolipoprotein diacylglyceryl transferase, gene lgt (Lxx11310), UniProt Q6AF65, EC 2.5.1.145
  L-cysteinyl-[prolipoprotein] + a 1,2-diacyl-sn-glycero-3-phospho-(1'-sn-glycerol) = an S-1,2-diacyl-sn-glyceryl-L-cysteinyl-[prolipoprotein] + sn-glycerol 1-phosphate + H(+) [RHEA:56712]
  Location: Cell membrane; Multi-pass membrane protein
  Function: Catalyzes the transfer of the diacylglyceryl group from phosphatidylglycerol to the sulfhydryl group of the N-terminal cysteine of a prolipoprotein, the first step in the formation of mature lipoproteins.
  Evidence for the pathway: by sequence model
